AMP biosynthesis via de novo pathway in Colwellia psychrerythraea (strain 34H / ATCC BAA-681) (Vibrio psychroerythus)

Class: Purine metabolism

Sub-pathway: AMP from IMP
Step 1 of 2: Adenylosuccinate synthetase, gene purA (CPS_0330), UniProt Q48A17, EC 6.3.4.4
  IMP + L-aspartate + GTP = N(6)-(1,2-dicarboxyethyl)-AMP + GDP + phosphate + 2 H(+) [RHEA:15753]
  Cofactors: Mg(2+)
  Location: Cytoplasm
  Evidence for the pathway: by sequence model
